cinnamoyl-CoA reductase
Rhea reaction RHEA:64656

Enzyme classification: EC 1.2.1.44, cinnamoyl-CoA reductase
Equation: (E)-sinapaldehyde + NADP(+) + CoA = (E)-sinapoyl-CoA + NADPH + H(+)
Left side:
- (E)-sinapaldehyde: CHEBI:27949; formula C11H12O4, charge 0; SMILES COc1cc(/C=C/C=O)cc(OC)c1O
- NADP(+) [NADP(3−)]: CHEBI:58349; formula C21H25N7O17P3, charge -3; SMILES NC(=O)c1ccc[n+]([C@@H]2O[C@H](COP(=O)([O-])OP(=O)([O-])OC[C@H]3O[C@@H](n4cnc5c(N)ncnc54)[C@H](OP(=O)([O-])[O-])[C@@H]3O)[C@@H](O)[C@H]2O)c1
- CoA [coenzyme A(4−)]: CHEBI:57287; formula C21H32N7O16P3S, charge -4; SMILES CC(C)(COP(=O)([O-])OP(=O)([O-])OC[C@H]1O[C@@H](n2cnc3c(N)ncnc32)[C@H](O)[C@@H]1OP(=O)([O-])[O-])[C@@H](O)C(=O)NCCC(=O)NCCS
Right side:
- (E)-sinapoyl-CoA [sinapoyl-CoA(4−)]: CHEBI:57393; formula C32H42N7O20P3S, charge -4; SMILES COc1cc(/C=C/C(=O)SCCNC(=O)CCNC(=O)[C@H](O)C(C)(C)COP(=O)([O-])OP(=O)([O-])OC[C@H]2O[C@@H](n3cnc4c(N)ncnc43)[C@H](O)[C@@H]2OP(=O)([O-])[O-])cc(OC)c1O
- NADPH [NADPH(4−)]: CHEBI:57783; formula C21H26N7O17P3, charge -4; SMILES NC(=O)C1=CN([C@@H]2O[C@H](COP(=O)([O-])OP(=O)([O-])OC[C@H]3O[C@@H](n4cnc5c(N)ncnc54)[C@H](OP(=O)([O-])[O-])[C@@H]3O)[C@@H](O)[C@H]2O)C=CC1
- H(+) [hydron]: CHEBI:15378; formula H, charge 1; SMILES [H+]
Reaction SMILES (left to right): [H]C(=O)/C=C/C1=CC(OC)=C(O)C(OC)=C1.NC(=O)C1=CC=C[N+]([C@@H]2O[C@H](COP(=O)([O-])OP(=O)([O-])OC[C@H]3O[C@@H](N4C=NC5=C4N=CN=C5N)[C@H](OP(=O)([O-])[O-])[C@@H]3O)[C@@H](O)[C@H]2O)=C1.CC(C)(COP(=O)([O-])OP(=O)([O-])OC[C@H]1O[C@@H](N2C=NC3=C2N=CN=C3N)[C@H](O)[C@@H]1OP(=O)([O-])[O-])[C@@H](O)C(=O)NCCC(=O)NCCS>>COC1=CC(/C=C/C(=O)SCCNC(=O)CCNC(=O)[C@H](O)C(C)(C)COP(=O)([O-])OP(=O)([O-])OC[C@H]2O[C@@H](N3C=NC4=C3N=CN=C4N)[C@H](O)[C@@H]2OP(=O)([O-])[O-])=CC(OC)=C1O.NC(=O)C1=CN([C@@H]2O[C@H](COP(=O)([O-])OP(=O)([O-])OC[C@H]3O[C@@H](N4C=NC5=C4N=CN=C5N)[C@H](OP(=O)([O-])[O-])[C@@H]3O)[C@@H](O)[C@H]2O)C=CC1.[H+]
Status: approved, chemically balanced.
Cross-references: MetaCyc RXN-1124; KEGG R02220

Enzymes curated in Swiss-Prot (3 proteins, 2 organisms):
- Medicago truncatula (Barrel medic) (Medicago tribuloides): CCR1, Cinnamoyl-CoA reductase 1 (A0A072VDF2; physiological direction right-to-left; experimental; PMID:20876124); CCR2, Cinnamoyl-CoA reductase 2 (G7JEE5; physiological direction right-to-left; experimental; PMID:20876124)
- Petunia hybrida (Petunia): CCR1, Cinnamoyl-CoA reductase 1 (A0A059TC02; physiological direction right-to-left; experimental; PMID:24985707, PMID:25217505)

Literature: PMID:25217505, PMID:20876124
